Organism: Mus musculus
Source: CORUM
Cell line: E13.5 mouse embryos
Purification: anti tag coimmunoprecipitation; pull down; two hybrid
Reference: PMID 15456783

Subunits (2):
- Vangl2 (VANGL planar cell polarity 2): Vang-like protein 2
- Dvl1 (dishevelled segment polarity protein 1): Segment polarity protein dishevelled homolog DVL-1

Complex: Vangl2-Dvl1 complex
Functions: plasma membrane
